Map1s (MGI:MGI:2443304)
Organism: Mus musculus
Type: Gene Ontology causal activity model

Annotated activities:
- Map1s has WD40-repeat domain binding; input Wdr47 [sequence orthology: PMID 22523538]
- Map1s has identical protein binding [direct assay: PMID 15528209]
- Map1s acts causally upstream of or within microtubule cytoskeleton organization [direct assay: PMID 15528209]
Other statements:
- Map1s (located in microtubule cytoskeleton) [direct assay: PMID 15528209]
- Map1s (located in microtubule) [sequence orthology: PMID 22523538]